# LRIG1
Type: protein
Organism: Homo sapiens
Identifier: Q96JA1
Protein name: Leucine-rich repeats and immunoglobulin-like domains protein 1

Targets:
LRIG1 down-regulates ERBB2 (indirect). PMID 23723069
LRIG1 down-regulates ERBB4 (indirect). PMID 23723069
LRIG1 down-regulates LRIG3 (indirect). PMID 23723069
LRIG1 up-regulates CBL by binding. PMID 15282549
LRIG1 up-regulates CBLC by binding. PMID 15282549
LRIG1 down-regulates EGFR by binding. PMID 15282549
LRIG1 down-regulates ERBB2 by ubiquitination. PMID 16123311
LRIG1 down-regulates ERBB3 by ubiquitination. PMID 16123311
LRIG1 down-regulates ERBB4 by ubiquitination. PMID 16123311
LRIG1 down-regulates ErbB receptor family (protein family) by ubiquitination. PMID 16123311